Organism: Shewanella amazonensis (strain ATCC BAA-1098 / SB2B)

Member: Anhydro-N-acetylmuramic acid kinase, gene anmK (Sama_0848), UniProt A1S3U9, EC 2.7.1.170
  1,6-anhydro-N-acetyl-beta-muramate + ATP + H2O = N-acetyl-D-muramate 6-phosphate + ADP + H(+) [RHEA:24952]
  Evidence for the pathway: by sequence model

Pathway: 1,6-anhydro-N-acetylmuramate degradation (amino-sugar metabolism) in Shewanella amazonensis (strain ATCC BAA-1098 / SB2B).
